Hydrogen Peroxide
Piaractus mesopotamicus, Comparative Toxicogenomics Database, MeSH D006861

Interactions in context:
- GPX1 protein results in decreased oxidation of Hydrogen Peroxide (PMID 17544198)
